MNXR112130: R08609

Reaction: (indol-3-yl)acetate (MNXM383) = indole (MNXM735090)
Not balanced or not checked.
EC numbers: 2.5.1.-

The same reaction in each source database:
- KEGG R08609: Indole <=> Indole-3-acetate
- ModelSEED rxn15765 (R08609): indol = Indoleacetate
